NMT1, glycylpeptide N-tetradecanoyltransferase 1 (Arabidopsis thaliana)

Lipid-related gene in the LIPID MAPS Proteome Database (LMP010441). Gene ID 835805. UniProt Q9LTR9.

Synonyms: ARABIDOPSIS THALIANA MYRISTOYL-COA:PROTEIN N-MYRISTOYLTRANSFERASE; ATNMT1; MHM17.15; MHM17_15; myristoyl-CoA:protein N-myristoyltransferase; N-MYRISTOYLTRANSFERASE 1; NMT1
Alternate names: glycylpeptide N-tetradecanoyltransferase 1
EC Number: 2.3.1.97
Biophysicochemical Properties: Kinetic parameters: KM=3.7 uM for myristoyl-CoA, in the presence of CPK3 {ECO:0000269 PubMed:10734119}; pH dependence: Optimum pH is 7.8. Active from pH 5.5 to 8.5. {ECO:0000269 PubMed:10734119};
Catalytic Activity: Tetradecanoyl-CoA + glycylpeptide = CoA + N- tetradecanoylglycylpeptide.
Function: Adds a myristoyl group to the N-terminal glycine residue of certain cellular proteins. Can also use decanoyl-CoA and lauroyl-CoA as substrates. {ECO:0000269 PubMed:10734119, ECO:0000269 PubMed:12912986}.
Similarity: Belongs to the NMT family. {ECO:0000305}.
Subcellular Location: Cytoplasm {ECO:0000269 PubMed:10734119}. Note=Mostly associated to ribosomes. Present to a lower extent in mitochondria.
Tissue Specificity: Expressed ubiquitously, with higher levels in young tissues (at protein level). {ECO:0000269 PubMed:10734119}.
GO function: glycylpeptide N-tetradecanoyltransferase activity (IDA); myristoyltransferase activity (IDA)
GO process: embryonic shoot morphogenesis (IMP); growth (IMP); N-terminal protein myristoylation (IDA)
GO component: cytosol (IDA); ribosome (IDA)
Domains: Acyl-CoA N-acyltransferase; Myristoyl-CoA:protein N-myristoyltransferase; Myristoyl-CoA:protein N-myristoyltransferase, C-terminal; Myristoyl-CoA:protein N-myristoyltransferase, N-terminal; Myristoyl-CoA:protein N-myristoyltransferase, conserved site